MNXR199256: long-chain-acyl-[acyl-carrier protein]:malonyl-[acyl-carrier protein] C-acyltransferase (decarboxylating)

Reaction: CO2 + Long-chain 3-oxoacyl-[acyl-carrier protein] + Acyl-carrier protein = Long-chain acyl-[acyl-carrier protein] + carboxyacetyl-[acyl-carrier protein]
Not balanced or not checked.
Compounds:
- CO2 (MNXM13; chebi:16526), CO2, charge 0, SMILES O=C=O
- Long-chain 3-oxoacyl-[acyl-carrier protein] (MNXM1562557; keggC:C22858), C5H6O2S*2, charge 0, SMILES [*]CCC(=O)CC(=O)S[*]
- Acyl-carrier protein (MNXM740694; keggC:C00229), H4S*, charge 0, SMILES [H]S[*]([H])([H])[H]
- Long-chain acyl-[acyl-carrier protein] (MNXM730374; keggC:C20683), C3H4OS*2, charge 0, SMILES [*]CCC(=O)S[*]
- carboxyacetyl-[acyl-carrier protein] (MNXM731937; chebi:17330), C3H3O3S*, charge 0, SMILES [*]SC(=O)CC(=O)O
EC numbers: 2.3.1.293 (meromycolic acid 3-oxoacyl-(acyl carrier protein) synthase I)

The same reaction in each source database:
- KEGG R13258 (long-chain-acyl-[acyl-carrier protein]:malonyl-[acyl-carrier protein] C-acyltransferase (decarboxylating)): Long-chain acyl-[acyl-carrier protein] + Malonyl-[acyl-carrier protein] <=> Long-chain 3-oxoacyl-[acyl-carrier protein] + CO2 + Acyl-carrier protein
